Class: enzyme

Ligands:
balanol (inhibitor, inhibition; pIC50 6.7; human; PMID 20128603)

Target: G protein-coupled receptor kinase 7
Family: Opsin/rhodopsin kinases
Genes: human GRK7